Reactions with no subsystem in Natronomonas pharaonis
Subsystem of OptFlux repository model iOG654, a genome-scale metabolic model of Natronomonas pharaonis. It holds 69 reactions.

- Cobalt-precorrin 5 + S-Adenosyl-L-methionine + H2O ⇌ Cobalt-precorrin 6 + S-Adenosyl-L-homocysteine + Acetaldehyde + 2 H+ in the intracellular. 2.1.1.-, no gene assigned.
- Cobalt-dihydro-precorrin 6 + 2 S-Adenosyl-L-methionine ⇌ Cobalt-precorrin 8 + 2 S-Adenosyl-L-homocysteine + CO2 + H+ in the intracellular. 2.1.1.132, no gene assigned.
- Citrate → Acetate + Oxaloacetate in the intracellular. Citrate oxaloacetate-lyase ((pro-3S)-CH2COO- -->acetate), no gene assigned.
- (R)-Lactaldehyde + Glutathione + NAD+ ⇌ (R)-S-Lactoylglutathione + NADH + H+ in the intracellular. (R)-Lactaldehyde:NAD+ oxidoreductase (glutathione-formylating), no gene assigned.
- Cystathionine + Succinate + H+ ⇌ O-Succinyl-L-homoserine + L-Cysteine in the intracellular. 2.5.1.48, no gene assigned.
- 248.21 L-Alanine + 24.82 L-Cysteine + 325.68 L-Aspartate + 368.67 L-Glutamate + 107.76 L-Phenylalanine + 249.99 Glycine + 46.48 L-Histidine + 121.33 L-Isoleucine + 97.7 L-Lysine + 210.08 L-Leucine + 55.06 L-Methionine + 81.42 L-Asparagine + 159.82 L-Proline + 110.12 L-Glutamine + 168.82 L-Arginine + 148.08 L-Serine + 185.04 L-Threonine + 213.87 L-Valine + 33.73 L-Tryptophan + 74.12 L-Tyrosine → BM: Amino acids (OD ml) in the intracellular. Growth: Protein, no gene assigned.
- BM: Amino acids (OD ml) + BM: S-layer glyco (OD ml) + BM: DNA (OD ml) + BM: RNA (OD ml) + BM: Lipids (OD ml) + BM: Salts (OD ml) + BM: Cofactors (OD ml) + BM: Energy (OD ml) → Biomass (OD ml) in the intracellular. Growth: (Assemble), no gene assigned.
- CTP + D-4'-Phosphopantothenate + L-Cysteine → CDP + Orthophosphate + (R)-4'-Phosphopantothenoyl-L-cysteine + H+ in the intracellular. (R)-4'-Phosphopantothenate:L-cysteine ligase, no gene assigned.
- 2-Oxoglutarate + Isochorismate + H+ → 2-Succinyl-6-hydroxy-2,4-cyclohexadiene-1-carboxylate + Pyruvate + CO2 in the intracellular. isochorismate:2-oxoglutarate:cyclodienyltransferase(decarboxylating,, no gene assigned.
- 2-(alpha-Hydroxyethyl)thiamine diphosphate + Pyruvate → (S)-2-Acetolactate + Thiamin diphosphate in the intracellular. (S)-2-Acetolactate pyruvate-lyase (carboxylating), no gene assigned.
- dTTP + alpha-D-Galactose 1-phosphate ⇌ Pyrophosphate + dTDPgalactose in the intracellular. 2.7.7.32, no gene assigned.
- dTDPglucose ⇌ dTDPgalactose in the intracellular. 5.1.3.2, no gene assigned.
- D-Glucose + NADP+ → D-Glucono-1,5-lactone + NADPH + H+ in the intracellular. 1.1.1.119, no gene assigned.
- Dihydrolipoamide + NAD+ ⇌ Lipoamide + NADH + H+ in the intracellular. 1.8.1.4, no gene assigned.
- 3-Methyl-2-oxopentanoate + Lipoamide + H+ → S-(2-Methylbutanoyl)-dihydrolipoamide + CO2 in the intracellular. 3-Methyl-2-oxopentanoate:lipoamide oxidoreductase(decarboxylating, no gene assigned.
- 3-Methyl-2-oxobutanoic acid + Lipoamide + H+ → S-(2-Methylpropanoyl)-dihydrolipoamide + CO2 in the intracellular. 3-Methyl-2-oxobutanoate:lipoamide oxidoreductase(decarboxylating and, no gene assigned.
- 4-Methyl-2-oxopentanoate + Lipoamide + H+ → S-(3-Methylbutanoyl)-dihydrolipoamide + CO2 in the intracellular. 4-Methyl-2-oxopentanoate:lipoamide oxidoreductase(decarboxylating, no gene assigned.
- O-Acetyl-L-serine + Thiosulfate + Thioredoxin → L-Cysteine + Sulfite + Oxidized thioredoxin + Acetate + H+ in the intracellular. O3-Acetyl-L-serine acetate-lyase (adding hydrogen sulfide), no gene assigned.
- 3.73 dATP + 3.73 dTTP + 2.16 dCTP + 2.16 dGTP → 11.78 Pyrophosphate + BM: DNA (OD ml) in the intracellular. Growth: DNA, no gene assigned.
- 21.16 ATP + 21.16 UTP + 12.21 CTP + 12.21 GTP → 66.74 Pyrophosphate + BM: RNA (OD ml) in the intracellular. Growth: RNA, no gene assigned.
- 2813.36 Cl- + 2813.36 Sodium → BM: Salts (OD ml) in the intracellular. Growth: Salts, no gene assigned.
- ATP + H2O → ADP + Orthophosphate + BM: Energy (OD ml) in the intracellular. Growth: Energy, no gene assigned.
- Cystathionine + H2O → L-Homocysteine + NH3 + Pyruvate + H+ in the intracellular. Cystathionine L-homocysteine-lyase (deaminating), no gene assigned.
- Adenosine 3',5'-bisphosphate + H2O → AMP + Orthophosphate in the intracellular. Adenosine 3',5'-bisphosphate 3'(2')-phosphohydrolase, no gene assigned.
- 2,3-Bis-O-(geranylgeranyl)glycerol 1-phosphate + H2O + 8 NADPH + 8 H+ → 2,3-Di-O-phytanyl-sn-glycerol + Orthophosphate + 8 NADP+ in the intracellular. Archaeol Synthesis, no gene assigned.
- 23.58 2,3-Di-O-phytanyl-sn-glycerol → BM: Lipids (OD ml) in the intracellular. Growth: Lipids, no gene assigned.
- Dimethylbenzimidazole ⇌ Riboflavin in the intracellular. Nicotinate-nucleotide:dimethylbenzimidazole, no gene assigned.
- Succinate + FAD ⇌ Fumarate + FADH2 in the intracellular. Succinate:(acceptor) oxidoreductase, no gene assigned.
- 2-Oxobutanoate + 2-(alpha-Hydroxyethyl)thiamine diphosphate → (S)-2-Aceto-2-hydroxybutanoate + Thiamin diphosphate in the intracellular. (S)-2-Aceto-2-hydroxybutanoate pyruvate-lyase (carboxylating), no gene assigned.
- Glycine + Tetrahydropteroyltri-L-glutamate → NH3 + CO2 + 5-Methyltetrahydropteroyltri-L-glutamate in the intracellular. Met Bio Gap, no gene assigned.
- UDP-D-galactose + H2O → D-Galactose + UDP + H+ in the intracellular. Gal Synth Gap, no gene assigned.
- 4.44 N-Acetyl-D-glucosamine 6-phosphate + 9.61 D-Glucose + 9.61 D-Galactose + 20.7 Sulfate → 4.44 Orthophosphate + BM: S-layer glyco (OD ml) in the intracellular. Growth: S-layer glyco, no gene assigned.
- AMP + Orthophosphate → D-Ribose 1,5-bisphosphate + Adenine in the intracellular. AMP phosphorylase (rib-pp forming), no gene assigned.
- D-Ribose 1,5-bisphosphate + NAD+ + H+ → D-Ribulose 1,5-bisphosphate + NADH in the intracellular. MJ0601 Ma2851 Reaction, no gene assigned.
- (R)-5-Phosphomevalonate + ATP → Isopentenyl phosphate + ADP + Orthophosphate + CO2 in the intracellular. Phosphomevalonate decarboxylase, no gene assigned.
- Isopentenyl phosphate + ATP → Isopentenyl diphosphate + ADP in the intracellular. Isopentyl phosphate kinase, no gene assigned.
- all-trans-Hexaprenyl diphosphate + Isopentenyl diphosphate → all-trans-Heptaprenyl diphosphate + Pyrophosphate + H+ in the intracellular. 2.5.1.30, no gene assigned.
- all-trans-Heptaprenyl diphosphate + Isopentenyl diphosphate → all-trans-Octaprenyl diphosphate + Pyrophosphate + H+ in the intracellular. 2.5.1.11, no gene assigned.
- all-trans-Pentaprenyl diphosphate + Isopentenyl diphosphate → all-trans-Hexaprenyl diphosphate + Pyrophosphate + H+ in the intracellular. 2.5.1.33, no gene assigned.
- Geranylgeranyl diphosphate + Isopentenyl diphosphate → all-trans-Pentaprenyl diphosphate + Pyrophosphate + H+ in the intracellular. 2.5.1.-, no gene assigned.
- GTP + H2O → Cyclic pyranopterin monophosphate + Pyrophosphate + H+ in the intracellular. Molybdopterin biosynthesis, no gene assigned.
- Cyclic pyranopterin monophosphate → Molybdopterin in the intracellular. Molybdopterin biosynthesis, no gene assigned.
- Molybdopterin + ATP → Molybdenum cofactor + AMP + Pyrophosphate in the intracellular. MoCo biosynthesis, no gene assigned.
- Molybdenum cofactor + GTP → MoCo dinucleotide (Guanine) + Pyrophosphate in the intracellular. MoCo Metabolism, no gene assigned.
- (3R)-3-Hydroxyacyl-CoA ⇌ cis-2,3-Dehydroacyl-CoA + H2O in the intracellular. (3R)-3-Hydroxyacyl-CoA hydro-lyase, no gene assigned.
- Thiamine biosynthesis intermediate 5 → C15815 in the intracellular. ThiF, no gene assigned.
- C15815 + L-Tyrosine + Iminoglycine → 4-Methyl-5-(2-phosphoethyl)-thiazole in the intracellular. ThiG, no gene assigned.
- D-Fructose 1,6-bisphosphate + NAD+ → 4-Ketofructose-1,6-bisphosphate + NADH in the intracellular. Fructose-1-6-bisP DH, no gene assigned.
- 4-Ketofructose-1,6-bisphosphate + NADH → Orthophosphate + NAD+ + 6-Deoxy-5-ketofructose 1-phosphate in the intracellular. Shikimate synth. reaction, no gene assigned.
- L-Aspartate 4-semialdehyde + 6-Deoxy-5-ketofructose 1-phosphate + 3 H+ → Hydroxypyruvaldehyde 3-P + Compound I in the intracellular. MJ0400 Homolog reaction, no gene assigned.
- NAD+ + Compound I → NADH + 2-Amino-3,7-dideoxy-D-threo-hept-6-ulosonic acid in the intracellular. MJ1249 homolog reaction, no gene assigned.
- 2-Amino-3,7-dideoxy-D-threo-hept-6-ulosonic acid + H2O + NAD+ → 3-Dehydroquinate + NADH + NH3 + H+ in the intracellular. MJ1249 homolog reaction, no gene assigned.
- 6-Deoxy-5-ketofructose 1-phosphate + NADH + H+ ⇌ NAD+ + 6-Deoxy-5-ketomannitol-1-phosphate in the intracellular. Alt. Shikimate synth. reaction, no gene assigned.
- L-Aspartate 4-semialdehyde + 6-Deoxy-5-ketomannitol-1-phosphate + H+ → D-Glyceraldehyde 3-phosphate + Compound I in the intracellular. MJ0400 homolog reaction, no gene assigned.
- NAD+ + Dihydrolipoylprotein ⇌ NADH + Lipoylprotein + H+ in the intracellular. 1.8.1.4, no gene assigned.
- ⇌. Test Sink, no gene assigned.
- Formylkynurenine + H2O ⇌ Formate + L-Kynurenine + 2 H+ in the intracellular. N-Formylkynurenine amidohydrolase, no gene assigned.
- Nitrate + 2 Ferrocytochrome c → Nitrite + 2 Ferricytochrome c + H2O in the intracellular. Nitrite:(acceptor) oxidoreductase, no gene assigned.
- 3-Phospho-D-glyceroyl phosphate + H2O → 3-Phospho-D-glycerate + Orthophosphate + H+ in the intracellular. 3-Phospho-D-glyceroyl phosphate phosphohydrolase, no gene assigned.
- 2-Succinylbenzoyl-CoA ⇌ 1,4-Dihydroxy-2-naphthoate + CoA in the intracellular. O-Succinylbenzoyl-CoA 1,4-dihydroxy-2-naphthoate-lyase, no gene assigned.
- L-Isoleucine + 2-Oxoglutarate ⇌ 3-Methyl-2-oxopentanoate + L-Glutamate in the intracellular. 2.6.1.42, no gene assigned.
- 0.04 FAD + 0.04 NAD+ + 0.04 NADP+ + 0.06 Tetrahydrofolate + 0.06 5,10-Methylenetetrahydrofolate + 0.06 10-Formyltetrahydrofolate + 0.03 Siroheme + 0.02 Cobamide coenzyme + 0.04 CoA + 0.1 Retinal + 0.02 Menaquinone → BM: Cofactors (OD ml) in the intracellular. Growth: Cofactors, no gene assigned.
- NADH + Menaquinone + 5 H+ → NAD+ + Menaquinol + 4 H+ (pmf associated) in the intracellular. Oxid Phos: C I (NADH), no gene assigned.
- Menaquinol + 2 H+ + 2 Halocyanin (oxidized) → Menaquinone + 2 H+ (pmf associated) + 2 Halocyanin (reduced) in the intracellular. Oxid Phos: Complex III, no gene assigned.
- Reduced ferredoxin + Menaquinone + 3 H+ → Oxidized ferredoxin + Menaquinol + 2 H+ (pmf associated) in the intracellular. Oxid Phos: C I (Ferredoxin), no gene assigned.
- ADP + Orthophosphate + 10 H+ (pmf associated) ⇌ ATP + H2O + 9 H+ in the intracellular. Oxid Phos: Complex V, no gene assigned.
- Sodium + 2 H+ (pmf associated) → 2 H+ + Sodium (pmf associated) in the intracellular. Antiport: (Na+:H+), no gene assigned.
- FADH2 + Menaquinone → FAD + Menaquinol in the intracellular. 1.3.99.1, no gene assigned.
- Oxygen + 4 Halocyanin (reduced) + 4 H+ → 2 H2O + 4 H+ (pmf associated) + 4 Halocyanin (oxidized) in the intracellular. Oxid Phos: Complex IV, no gene assigned.